Target: ARL1
Organism: Homo sapiens
Identifier: P40616
Protein name: ADP-ribosylation factor-like protein 1

Regulation collected from pathway and interaction resources:
Binding partners, no direction known: ARFIP1 [HINT, IntAct; PMID 22981988, 35271311]; ARFIP2 [HINT, Lit-BM-17; PMID 11792819, 12972563, 22679020]; GOLGA1 [HPRD, Lit-BM-17; PMID 12972563]; GOLGA4 [HINT, HPRD, Lit-BM-17; PMID 11303027, 12972563, 14580338]

Intercellular roles and location: intracellular